Organism: Alkaliphilus metalliredigens (strain QYMF)

Sub-pathway: D-glyceraldehyde 3-phosphate and beta-D-fructose 6-phosphate from D-ribose 5-phosphate and D-xylulose 5-phosphate (non-oxidative stage)
Step 2 of 3: Transaldolase, gene tal (Amet_0319), UniProt A6TK31, EC 2.2.1.2
  D-sedoheptulose 7-phosphate + D-glyceraldehyde 3-phosphate = D-erythrose 4-phosphate + beta-D-fructose 6-phosphate [RHEA:17053]
  Location: Cytoplasm
  Function: Transaldolase involved in the non-oxidative phase in the pentose phosphate pathway. Catalyzes the reversible conversion of sedoheptulose-7-phosphate and D-glyceraldehyde 3-phosphate into erythrose-4-phosphate and beta-D-fructose 6-phosphate. Transaldolase is important for the balance of metabolites in the pentose-phosphate pathway.
  Evidence for the pathway: by sequence model

Pathway: pentose phosphate pathway (carbohydrate degradation) in Alkaliphilus metalliredigens (strain QYMF).
